Reaction: ATP + NAD+ <-> NADH + H+ + 3'-Keto-3'-deoxy-ATP (SABIO-RK)
Pathways: Biosynthesis of secondary metabolites; Biosynthesis of various secondary metabolites - part 2; Metabolic pathways; Puromycin biosynthesis
KEGG Reaction: R05668